EC 1.11.1.10: chloride peroxidase (BRENDA) (part 3 of 5)
Inhibitors (-) in Leptoxyphium fumago: azide [Hallenberg 1978]; cyanide [Hallenberg 1978]; F- [Hager 1966]; 5-vinyl-2-oxazolidinethione [Morris 1966b]; thiouracil [Morris 1966b]; Thiourea (competitive with halogen acceptor) [Morris 1966b]; tert-butyl hydroperoxide (kinetic studies) [Toti 2005]; diethyl dicarbonate (the covalent modification of His105 inhibits the epoxidation and peroxide dismutations catalyzed by CPO) [Manoj 2008]; dimethyl dicarbonate (the covalent modification of His105 inhibits the epoxidation and peroxide dismutations catalyzed by CPO) [Manoj 2008]; hydrogen peroxide (the main process leading to peroxide-mediated enzyme inactivation is heme destruction (all tryptophan residues are partially oxidized in the inactive protein). 80000 molar equivalents of hydrogen peroxide are sufficient to reduce the activity of CPO to less than 5%) [Ayala 2011]; azide (active site ligand and inhibitor. At pH 4.0, supra-micromolar concentrations of azide inhibit the enzyme activity) [Andrew 2011]; not inhibited by sodium cyanoborohydride in molar excess of 1:10 and 1:100 [Pesic 2012]; Sodium cyanoborohydride (activity decreases in 38.2 and 92.6% for sodium cyanoborohydride molar excess of 1:1000 and 1:10000) [Pesic 2012]
KM in Leptoxyphium fumago: 10 mM for Chlorite [Shahangian 1981]; 0.276 mM for H2O2 (pH 3.0, 25°C, soluble enzyme) [Bayramoglu 2008]; 1.14 mM for H2O2 (pH 3.0, 25°C, immobilized enzyme (covalent immobilization of chloroperoxidase on the magnetic p(GMA-MMA-EGDMA) beads)) [Bayramoglu 2008]; 0.006 mM for 2,3,5,6-Tetrachlorophenol [Longoria 2008]; 0.03 mM for H2O2 (cosubstrate: 2,3,5,6-tetrachlorophenol) [Longoria 2008]; 0.038 mM for 2,3,5,6-tetrachloroaniline [Longoria 2008]; 0.1 mM for H2O2 (cosubstrate: pentachlorophenol) [Longoria 2008]; 0.12 mM for Pentachlorophenol [Longoria 2008]; 0.269 mM for H2O2 (cosubstrate: 2,3,5,6-tetrachloroaniline) [Longoria 2008]; 0.0001 mM for R-(+)-limonene (pH 6, in presence of Cl-) [Aguila 2008]; 0.00011 mM for R-(+)-limonene (pH 3, in presence of Cl-) [Aguila 2008]; 0.00034 mM for R-(+)-limonene (pH 6, without Cl-) [Aguila 2008]; 0.00036 mM for R-(+)-limonene (pH 3, without Cl-) [Aguila 2008]; 195 mM for Styrene (enzyme in ternary system H4) [Tzialla 2008]; 321 mM for Styrene (enzyme in ternary system H9) [Tzialla 2008]; 324 mM for Styrene (enzyme in ternary system H1) [Tzialla 2008]; 458 mM for Styrene (enzyme in ternary system P1) [Tzialla 2008]; 1131 mM for Styrene (enzyme in ternary system H3) [Tzialla 2008]; 1668 mM for Styrene (enzyme in ternary system P9) [Tzialla 2008]; 0.0261 mM for Monochlorodimedon (free enzyme, in citrate buffer (50 mM, pH 3.0) at 25°C) [Bayramoglu 2010]; 0.0277 mM for Monochlorodimedon (bio-conjugated enzyme, in citrate buffer (50 mM, pH 3.0) at 25°C) [Bayramoglu 2010]; 0.131 mM for Orange G (presence of Br-, pH 2.7, 20°C) [Zhang 2016]; 0.174 mM for Orange G (presence of Cl-, pH 2.7, 20°C) [Zhang 2016]; 34 mM for N-Cbz-3-amino-1-propanol (pH 5.0, 25°C) [Masdeu 2016]; Michaelis-Menten kinetics at pH 3.0, 20°C [Gao 2019]; Michaelis-Menten kinetic analysis of free and immobilized enzymes, overview [Zhu 2021]; Michaelis-Menten kinetics [Undiano 2021]; 0.0033 mM for estrone (with Br-, pH 3.0, temperature not specified in the publication) [Undiano 2021]; 0.0048 mM for beta-estradiol (with Br-, pH 3.0, temperature not specified in the publication) [Undiano 2021]; 0.0066 mM for estrone (with Cl-, pH 3.0, temperature not specified in the publication) [Undiano 2021]; 0.0066 mM for beta-estradiol (with Cl-, pH 3.0, temperature not specified in the publication) [Undiano 2021]; 0.152 mM for equiline (with Br-, pH 3.0, temperature not specified in the publication) [Undiano 2021]; 0.216 mM for equiline (with Cl-, pH 3.0, temperature not specified in the publication) [Undiano 2021]
kcat in Leptoxyphium fumago: 70000 s-1 for Chlorite [Shahangian 1981]; 123 s-1 for 4,6-dimethyldibenzothiophene (aqueous solution containing 5% acetonitrile) [Torres 2005]; 209.3 s-1 for 4,6-dimethyldibenzothiophene (aqueous solution containing 40% acetonitrile) [Torres 2005]; 653.4 s-1 for 4,6-dimethyldibenzothiophene (aqueous solution containing 20% acetonitrile) [Torres 2005]; 661.1 s-1 for 4,6-dimethyldibenzothiophene (aqueous solution containing 30% acetonitrile) [Torres 2005]; 35.95 s-1 for 2,3,5,6-tetrachloroaniline [Longoria 2008]; 46.97 s-1 for Pentachlorophenol [Longoria 2008]; 60.8 s-1 for 2,3,5,6-Tetrachlorophenol [Longoria 2008]; 2.3 s-1 for (R)-limonene (pH 3, without Cl-) [Aguila 2008]; 11.1 s-1 for (R)-limonene (pH 6, in presence of Cl-) [Aguila 2008]; 11.8 s-1 for (R)-limonene (pH 6, without Cl-) [Aguila 2008]; 18.7 s-1 for (R)-limonene (pH 3, in presence of Cl-) [Aguila 2008]; 3.6 s-1 for Naphthalene (from Hill equation) [Aburto 2008]; 4.5 s-1 for Naphthalene (from the dimer model) [Aburto 2008]; 7.2 s-1 for anthracene (from Hill equation) [Aburto 2008]; 8 s-1 for anthracene (from the dimer model) [Aburto 2008]; 46 s-1 for pyrene (from Hill equation) [Aburto 2008]; 56.6 s-1 for pyrene (from the dimer model) [Aburto 2008]; 4.9 s-1 for Styrene (enzyme in ternary system H9) [Tzialla 2008]; 5.9 s-1 for Styrene (enzyme in ternary system H4) [Tzialla 2008]; 12.1 s-1 for Styrene (enzyme in ternary system H1) [Tzialla 2008]; 16.9 s-1 for Styrene (enzyme in ternary system P1) [Tzialla 2008]; 23.3 s-1 for Styrene (enzyme in ternary system H3) [Tzialla 2008]; 30.9 s-1 for Styrene (enzyme in ternary system P9) [Tzialla 2008]; 11.28 s-1 for 2,4,6-Trichlorophenol (in 0.1 M acetate buffer pH 5.0, at 25°C) [Diaz-Diaz 2010]; 740 s-1 for Orange G (presence of Br-, pH 2.7, 20°C) [Zhang 2016]; 911 s-1 for Orange G (presence of Cl-, pH 2.7, 20°C) [Zhang 2016]; 33 s-1 for beta-estradiol (with Cl-, pH 3.0, temperature not specified in the publication) [Undiano 2021]; 120 s-1 for estrone (with Cl-, pH 3.0, temperature not specified in the publication) [Undiano 2021]; 330 s-1 for estrone (with Br-, pH 3.0, temperature not specified in the publication) [Undiano 2021]; 420 s-1 for beta-estradiol (with Br-, pH 3.0, temperature not specified in the publication) [Undiano 2021]; 1930 s-1 for equiline (with Cl-, pH 3.0, temperature not specified in the publication) [Undiano 2021]; 1970 s-1 for equiline (with Br-, pH 3.0, temperature not specified in the publication) [Undiano 2021]
kcat/KM in Leptoxyphium fumago: 5240 mM-1 s-1 for Orange G (presence of Cl-, pH 2.7, 20°C) [Zhang 2016]; 5650 mM-1 s-1 for Orange G (presence of Br-, pH 2.7, 20°C) [Zhang 2016]; 5000 mM-1 s-1 for beta-estradiol (with Cl-, pH 3.0, temperature not specified in the publication) [Undiano 2021]; 8935 mM-1 s-1 for equiline (with Cl-, pH 3.0, temperature not specified in the publication) [Undiano 2021]; 12960 mM-1 s-1 for equiline (with Br-, pH 3.0, temperature not specified in the publication) [Undiano 2021]; 18181 mM-1 s-1 for estrone (with Cl-, pH 3.0, temperature not specified in the publication) [Undiano 2021]; 87500 mM-1 s-1 for beta-estradiol (with Br-, pH 3.0, temperature not specified in the publication) [Undiano 2021]; 100000 mM-1 s-1 for estrone (with Br-, pH 3.0, temperature not specified in the publication) [Undiano 2021]
Specific activity in Leptoxyphium fumago: 2200 µmol/min/mg [Hallenberg 1978]; 1600 µmol/min/mg [Morris 1966a]
Function in Leptoxyphium fumago: physiological function (the immobilized enzyme CPO catalyzes degradation of mesotrione (2-[(4-methylsulfonyl)-2-nitrobenzoyl]cyclohexan-1,3-dione) in wastewater) [Zhu 2021]; evolution (chloroperoxidase (CPO) is a hybrid of two different families of enzymes, peroxidases and P450s) [Wang 2019]; physiological function (containing both a P450-like proximal pocket and a peroxidase-like distal pocket, enzyme chloroperoxidase (CPO) is a versatile heme-containing enzyme that possesses the catalytic capacities of both peroxidase and P450 enzyme families. CPO has multiple catalytic functions, attributable to four CPO-mediated processes, including bromination, radical coupling, intramolecular cyclization and debromination. Phenol is readily transformed into a variety of brominated organic compounds (BOCs) via the CPO-mediated oxidative process. Higher bromide concentrations and lower pH conditions both facilitate the formation of brominated products. While a higher bromination capacity is observed in pH 3.0 solutions, CPO-mediated radical couplings are more favorable at pH 5.0 and pH 6.0. Although CPO might catalyze chlorination when chloride and bromide coexisted in the solution, BOCs are the dominant products of CPO-mediated phenol oxidation. Bromination (EC 1.11.1.18) is preferable to chlorination (EC 1.11.1.10) in the CPO-mediated reaction in the presence of both bromide and chloride) [Wang 2019]; physiological function (chloroperoxidase (CPO), secreted by the marine fungus Caldariomyces fumago, is a versatile enzyme with the capacity to catalyze the incorporation of halogen atoms into organic molecules in the presence of peroxides such as H2O2. Production of polyhalogenated carbazoles (PHCs) from halogenation of carbazole in the presence of bromide and/or chloride under the catalysis of chloroperoxidase (CPO) isolated from the marine fungus Caldariomyces fumago. CPO-catalyzed halogenation of carbazole may play an important role in the natural formation of PHCs. PHCs exhibit dioxin-like toxicity and are persistent and bioaccumulative. PHCs induce cytochrome P450 enzymes and certain other enzyme activities. The chlorinated and brominated carbazoles produced in the reactions with Cl- and Br- in vitro are also found in aquatic environments, overview) [Chen 2018]; physiological function chloroperoxidase (CPO), which is a versatile heme-containing enzyme, can catalyze sulfoxidation, epoxidation, dismutation, halogenation, and oxidation of numerous compounds with extensive high regioselectivity and enantioselectivity [He 2019]
Function in Leptoxyphium fumago: evolution (Caldariomyces fumago chloroperoxidase (CPO) is a glycosylated hemoprotein enzyme from the peroxidase family) [Ghorbani Sangoli 2020]; malfunction (CPO enzyme contains thirteen sugars, including five N-acetyl D-glucosamines (NAG) and eight mannoses (MAN), which are attached to the protein via the glycosidic bonds. Removal of the sugars from CPO leads to increase the hydrophobicity of the enzyme, as well as the reduction of the alkylation reactions) [Ghorbani Sangoli 2020]; computational molecular dynamics calculation, simulation, and modeling, using the glycosylated enzyme structure PDB ID 2CPO, overview [Ghorbani Sangoli 2020]; physiological function (the heme-containing CPO exhibits peroxidase, catalase and cytochrome P450-like activities in addition to catalyzing the halogenation reactions. CPO selectively causes the oxidation and epoxidation of the diverse chemical compounds through the specific stereochemistry mechanism) [Ghorbani Sangoli 2020]; evolution chloroperoxidase (CPO) is a glycosidic hemoprotein enzyme of the peroxidase family [Ghorbani 2021]; analysis of the effect of 1-butyl-3-methylimidazolium bromide ([BMIM][Br]) and 1-butyl-3-methylimidazolium methyl sulfate ([BMIM] [MeSO4]) ionic liquids on the structure and function of chloroperoxidase (CPO) by molecular dynamics (MD) simulation using the enzyme structure (PDB ID 2CPO) as template, detailed overview. [BMIM][MeSO4] possesses greater influence on the enzyme structure, because of the special structure of the corresponding anion group. Besides, the number of cavities interprets the activation of the enzyme at the low concentrations and its inactivation at the high concentrations. The penetration of the anions into the enzyme structure is confirmed at the high concentrations of the ionic liquids. The role of ionic liquids at low concentrations is related to their binding to the enzyme structure. Their role at the high concentrations depends on the changes in the solvent arrangement as well as the attachment to the enzyme. Low concentration of ionic liquid play an important role and cause higher chloroproxidase activity.Whereas in high concentration due to surface coating of chloroproxidase by ionic liquid, despite the access of the substrate to the active site, CPO activity decreases. In chloroperoxidase, the substrate accesses the active site and heme group through a small channel above heme [Ghorbani 2021]; substrate specificity via hybrid quantum mechanics/molecular mechanics (QM/MM) calculation and simulation, modeling and structure-function analysis, overview. The influence of the NH-S hydrogen bonds on the full reaction profiles for hydroxylation and epoxidation has been studied by density functional theory (DFT) calculations on small heme-thiolate models that incorporate ammonia molecules hydrogen bonded to a proximal SH- group. The proximal pocket is the key determinant of alkene oxidation selectivity. The selectivity for epoxidation can be rationalized in terms of the proximal pocket's modulation of the thiolate's electron push and consequent influence on the heme redox potential and the basicity of the trans ligand. Creation of two active-site models for each substrate/enzyme combination, one with a bare heme-thiolate and one that also includes the proximal pocket, so that comparison of the PES's reveals the influence of the proximal pocket on the intrinsic reactivity [Chatfield 2018]
Function in Leptoxyphium fumago: physiological function (chloroperoxidase (CPO) is a heme-thiolate enzyme able to catalyse the halogenation and oxidation of a wide range of organic substrates. CPO-catalysed chlorination and bromination reaction of natural estrogens, beta-estradiol, estrone and equiline are efficiently converted to halogenated compounds in the presence of chloride or bromide and hydrogen peroxide. The bromination reaction proceeds more efficiently than the chlorination reaction. Three major products are detected for chlorination of beta-estradiol, two of them are monohalogenated compounds while a third product is a dihalogenated compound at positions 2 and 4 of the aromatic ring A. Chlorinated compounds are not substrates for tyrosinase, suggesting that the halogenated form of estrogens is less susceptible to form o-quinones. Chlorinated estradiol is not a substrate of tyrosinase. Whereas E2 is completely consumed in the presence of tyrosinase, E2-derived chlorinated compounds are not transformed. 2,4-Dichloroestradiol is 90fold less estrogenic compared to beta-estradiol) [Undiano 2021]
Localisation in Leptoxyphium fumago: extracellular [Sae 1979, Hallenberg 1978, Gonzalez-Vergara 1985, Buchhaupt 2015]; extracellular (the enzyme is secreted) [Chen 2018]
Source tissue in Leptoxyphium fumago: culture medium [Sae 1979, Hallenberg 1978, Gonzalez-Vergara 1985]; commercial preparation [Pesic 2014, Masdeu 2016]
Post-translational modification in Leptoxyphium fumago: glycoprotein (contains between 13% and 47% carbohydrate) [Hashimoto 1984]; glycoprotein [Hallenberg 1978, Perez 2009, Gruia 2008, Diaz-Diaz 2009, Diaz-Diaz 2010]; glycoprotein (contains 25% to 30% of carbohydrate) [Morris 1966a]; glycoprotein (the chloroperoxidase gene encodes three potential glycosylation sites) [Fang 1986]; glycoprotein (heavily glycosylated protein (2530% carbohydrates, two high-mannose N-glycosylation sites)) [Hofrichter 2006]; glycoprotein CPO is a glycosylated enzyme [He 2019]; glycoprotein (CPO enzyme contains thirteen sugars, including five N-acetyl D-glucosamines (NAG) and eight mannoses (MAN), which are attached to the protein via the glycosidic bonds. Analysis of the effects of the sugar segments on the structure and activity of CPO through the simulation of the halo structure and the structures without the sugar segment, overview. According to molecular dynamics simulation (MD), seven channels and fifteen cavities are identified in the CPO structure. Two of the channels provide the substrate access to the active site. The MD simulation results reveal that the removal of NAG decreases the number of the cavities from fifteen to eleven. Besides, the removal of NAG is associated with removing the channel providing the substrate access. The number of the cavities decreases from fifteen to fourteen through the removal of MAN, but, channel providing the substrate access to the active site is partly preserved. The MD simulation results indicate that the structures without the sugar units are more compact in comparison with the halo structures. The removal of the sugar segments induces the significant changes in the flexibility of the residues that affect the catalytic activity of the enzyme. As a result, the enzyme activities, such as the oxidation, alkylation, halogenation, and epoxidation cannot occur when the sugar segments of the enzyme are removed) [Ghorbani Sangoli 2020]; glycoprotein chloroperoxidase (CPO) is a glycosidic hemoprotein enzyme [Ghorbani 2021]
Variants in Leptoxyphium fumago: E183H (the mutation is detrimental to the chlorination and dismutation activity of chloroperoxidase, activities are reduced by 85% and 50% of the wild-type activity. Epoxidation activity of the mutant enzyme is significantly enhanced, about 2.5fold) [Yi 2003]; upon chemical modifications such as modifications of Lys residues with maleic and phthalic anhydride, of carboxyl groups with carbodiimide and ethanolamine or ethylenediamine, crosslinking with DMS and periodate oxidation, the loss of both chlorinating and peroxidative activity is observed for all types of modification, within the range of 39.5 and 56.8% for the chlorinating activity, and 16.4 and 44.5% for peroxidative activity [Pesic 2014]; chloroperoxidase is successfully entrapped in multi polysaccharide magnetic supports, which are developed based on a multi polysaccharide shell. Leakage of the enzyme is observed with single-shell polysaccharide coating. High CPO reusability is measured with a polymeric double-shell magnetic microsupport. The magnetic cores contain iron oxide nanoparticles, the polymer diminishes the interaction between the magnetic cores themselves, can improve the colloidal stability of the support, and prevent any interaction with the environment that would affect both support properties and enzyme stability. Different magnetic micro-supports, based on polydopamine-coated iron oxide nanoparticles with a multi polysaccharide shell, are developed and evaluated. Method overview. CPO is successfully immobilized with an efficiency of entrapment between 92% and 100% in the case of supports with chitosan in the interior or outer shell respectively. A very good chemical stability of the support under reaction conditions is observed in the case of an interior shell of alginate and an outer coating of chitosan, together with an excellent reusability of the immobilized enzyme, that is recycled to catalyze up to 25 consecutive reaction cycles. Chlorination of monochlorodimedone to dichlorodimedone is used as model reaction for chloroperoxidase catalytic assay [Garcia-Embid 2018]; enhancement of the catalytic performance of chloroperoxidase by co-immobilization with glucose oxidase (GOx) on magnetic graphene oxide (MGO), the catalytic efficiency (kcat/Km) of CPO immobilized on either MGO or MGO-GOx is approximately 2.1 and 2.5times higher, respectively, compared to that of the free CPO. The superior catalytic enzymes chloroperoxidase and glucose oxidase are co-immobilized onto the surface of MGO, method development and evaluation, overview. Graphene oxide/iron oxide (MGO) composites functionalized with Fe3O4 nanoparticles, providing the magnetic property, are used. The magnetism of the composites allows easy separation of the enzyme for reuse while the unique surface property of the composites significantly enhances the catalytic performance of the enzyme. The catalytic efficiency of immobilized CPO is much higher than that of free CPO. Immobilized CPO can be effectively and conveniently recovered and is ready to reuse. Enzyme cascade helps to harness the power of enzymes requiring auxiliary proteins. MGO-GOx-CPO reaches its peak activity (95.2%) when temperature is maintained between 42°C and 50°C compared to the optimal temperature of 35°C for the free enzyme. MGO-GOx-CPO reuse shows a good recovery in the presence of an external magnetic field, with about 38.5% activity remaining after 6 cycles of applications [Gao 2019]
Variants in Leptoxyphium fumago: immobilization of chloroperoxidase, method development, detailed overview. Halloysite nanotube (HNT) is a natural bio-compatible and stable nanomaterial available in abundance at low-cost. HNT is modified by two strategies to make it suitable for supporting immobilization of chloroperoxidase (CPO). Firstly, Fe3O4- nanoparticles are deposited on HNT, so magnetic separation can be used instead of centrifugation. Secondly, the magnetic HNT is modified by 3-aminopropyltriethoxysilane (APTES), which can provide amine group on surface of HNT and meanwhile inhibit the agglomeration of magnetic HNT. Then, HNT-Fe3O4 -APTES is linked with branched polyethyleneimine (PEI) to provide more amino for binding with enzyme. The so-prepared resin (CPO-HNT-Fe3O4-APTES-PEI) shows enhanced enzyme loading, reusability, improved thermal stability, and tolerance to organic solvents than free CPO. The affinity and specificity of immobilized enzyme to substrate is increased, Michaelis-Menten kinetic analysis [Zhu 2021]; development of an immobilization method for chloroperoxidase (CPO) via carbohydrate-binding lectin protein, concanavalin A (ConA). ConA is attached on the surface of silica-coated magnetic nanoparticles (MNPs) for effective recovery (ConA/Fe3O4-SiO2). CPO shows about 100% activity recovery after its immobilization on ConA functionalized MNPs. After storing for four weeks, the immobilized CPO still maintains 80% activity while only 46% of activity of free enzyme is retained. Immobilized CPO by biometric magnetic nanoparticles exhibits excellent reusability and enantioselectivity in asymmetric synthesis of modafinil. More than 82% of original conversion rate and 70% enantiomeric excess (ee) value are observed after being run eight times. Synthesis and characterization of the ConA-functionalized magnetic nanoparticles, overview. CPO is fixed in the surface of nanoparticles without steric limitation and exposed to medium as free CPO. The immobilization temperature has little effect on immobilization efficiency, but CPO lost its activity at high temperature (>40°C). Meanwhile, CPO has a high immobilization efficiency at acidic conditions, but its activity greatly decreases at pH 7.0. Maximum immobilization efficiency and relative activity for immobilized CPO is obtained at 20°C and pH 6.0. ConA can efficiently conserve the natural activity of original CPO during the immobilization [He 2019]
Subunits in Leptoxyphium fumago: x * 32974, calculation from nucleotide sequence [Fang 1986]; x * 41100, calculated, x * 41000, SDS-PAGE [Buchhaupt 2015]; x * 42000, SDS-PAGE [Ghorbani 2021]
Molecular weight in Leptoxyphium fumago: 40000 chloroperoxidase B, gel filtration [Sae 1979]; 46000 chloroperoxidase A, gel filtration [Sae 1979]; 42000 Da (equilibrium sedimentation) [Hallenberg 1978, Morris 1966a]; 32974 Da (x * 32974, calculation from nucleotide sequence) [Fang 1986]; 42000 Da [Hofrichter 2006, Perez 2009]; 42000 Da (approximately) [Longoria 2010, Gruia 2008]
pH optimum in Leptoxyphium fumago: 3 [Hashimoto 1984, Carmichael 1985, Wang 2019, Ghorbani Sangoli 2020]; 2.8 (halide-anion dependent evolution of oxygen from hydrogen peroxide) [Hallenberg 1978]; 3 (halogenation and halogen-dependent peroxidation) [Hallenberg 1978]; 4.8 (halide ion independent evolution of oxygen from hydrogen peroxide) [Hallenberg 1978]; 2.8 (chlorination of monochlorodimedone) [Conesa 2001]; 2.7-5 (wild-type enzyme, chlorination activity) [Yi 2003]; 3 (mutant enzyme E183H, chlorination activity) [Yi 2003]; 4-6 (soluble and immobilized enzyme) [Petri 2004]; 2.4-3 (soluble enzyme and immobilized enzyme (covalent immobilization of chloroperoxidase on the magnetic p(GMA-MMA-EGDMA) beads)) [Bayramoglu 2008]; 3 (free and bio-conjugated-CPO poly(hydroxypropyl)methacrylateco-poly(ethylene glycol)-methacrylate-3 membrane) [Bayramoglu 2010]; 3.8 (pH optimum for CPO adsorbed on SBA-15) [Jung 2010]; 4.5-5.5 [Diaz-Diaz 2010]; 2.5 (with monochlorodimedone as substrate) [Popiel 2013]; 2.7 (the extremely acidic optimal reaction pH suggests the protonation of a residue, presumably, Glu 183 in CPO catalysis) [Zhang 2016]; 2-3.5 (degradation of crystal violet) [Liu 2014]; 3 (degradation of alizarin red S) [Liu 2014]; 2.9 (assay at) [Garcia-Embid 2018]; 3 (assay at) [Gao 2019, Chen 2018]; 4.5-7 (assay at) [Thiel 2018]
pH range in Leptoxyphium fumago: 3.7-7 (pH 3.7: about 90% of maximal activity, soluble and immobilized enzyme. pH 7.0: about 55% of maximal activity of immobilized enzyme, about 50% of maximal activity of soluble enzyme) [Petri 2004]; 2-4 (pH 2.0: about 60% of maximal acticity of soluble enzyme, about 65% of maximal activity of immobilized enzyme (covalent immobilization of chloroperoxidase on the magnetic p(GMA-MMA-EGDMA) beads). pH 4.0: about 55% of maximal activity of soluble enzyme, about 75% of maximal activity of immobilized enzyme (covalent immobilization of chloroperoxidase on the magnetic p(GMA-MMA-EGDMA) beads)) [Bayramoglu 2008]; 2.5-5 (mainly) [Gruia 2008]; 2-5 (free and bio-conjugated-CPO poly(hydroxypropyl)methacrylateco-poly(ethylene glycol)-methacrylate-3 membrane) [Bayramoglu 2010]; 3-7 [Diaz-Diaz 2010]; 3-4 (at pH values lower than 3.0 or higher than 4.0, the enzyme is completely inhibited) [Popiel 2013]; 3-7 (activity range for CPO-catalyzed halogenation of carbazole, preferential formation of higher substituted bromocarbazoles under acidic conditions) [Chen 2018]; 3-6 (high activity at) [Ghorbani Sangoli 2020]
Temperature optimum in Leptoxyphium fumago: 35 °C (soluble enzyme) [Bayramoglu 2008]; 40 °C (immobilized enzyme (covalent immobilization of chloroperoxidase on the magnetic p(GMA-MMA-EGDMA) beads)) [Bayramoglu 2008]; 35 °C (free and bio-conjugated-CPO poly(hydroxypropyl)methacrylateco-poly(ethylene glycol)-methacrylate-3 membrane) [Bayramoglu 2010]; 32.5 °C [Popiel 2013]; 22 °C (assay at room temperature) [Garcia-Embid 2018]; 35 °C (free enzyme) [Gao 2019]; 42-50 °C (immobilized enzyme) [Gao 2019]; 25 °C (assay at) [Wang 2019, Chen 2018]; 30-40 °C (assay at) [Thiel 2018]; 30 assay at [He 2019]
Temperature range in Leptoxyphium fumago: 20-50 °C (20°C: about 45% of maximal activity of soluble enzyme, about 65% of maximal activity of immobilized enzyme (covalent immobilization of chloroperoxidase on the magnetic p(GMA-MMA-EGDMA) beads), 50°C: about 35% of maximal activity of soluble enzyme, about 65% of maximal activity of immobilized enzyme (covalent immobilization of chloroperoxidase on the magnetic p(GMA-MMA-EGDMA) beads)) [Bayramoglu 2008]; 20-50 °C (free and bio-conjugated-CPO poly(hydroxypropyl)methacrylateco-poly(ethylene glycol)-methacrylate-3 membrane) [Bayramoglu 2010]; 10-90 °C (degradation of crystal violet, more than 80% of maximum activity) [Liu 2014]; 20-60 °C (degradation of alizarin red S, more than 60% of maximum activity) [Liu 2014]

References:
[Hashimoto 1984] Hashimoto, A.; Pickard, M.A. Chloroperoxidases from Caldariomyces (= Leptoxyphium) cultures: glycoprotein with variable carbohydrate content and isoenzymic forms (1984), J. Gen. Microbiol., 130, 2051-2058.
[Shahangian 1981] Shahangian, S.; Hager, L.P. The reaction of chloroperoxidase with chlorite and chlorine dioxide (1981), J. Biol. Chem., 256, 6034-6040.
[Sae 1979] Sae, A.S.W.; Cunningham, B.A. Isolation and properties of chloroperoxidase isozymes (1979), Phytochemistry, 18, 1785-1787.
[Hallenberg 1978] Hallenberg, P.F.; Hager, L.P. Purification of chloroperoxidase from Caldariomyces fumago (1978), Methods Enzymol., 52, 521-529.
[Morris 1966a] Morris, D.R.; Hager, L.P. Chloroperoxidase. I. Isolation and properties of the crystalline glycoprotein (1966), J. Biol. Chem., 241, 1763-1768.
[Hager 1966] Hager, L.P.; Morris, D.R.; Brown, F.S.; Eberwein, H. Chloroperoxidase. II. Utilization of halogen anions (1966), J. Biol. Chem., 241, 1769-1777.
[Morris 1966b] Morris, D.R.; Hager, L.P. Mechanism of the inhibition of enzymatic halogenation by antithyroid agents (1966), J. Biol. Chem., 241, 3582-3589.
[Carmichael 1985] Carmichael, R.; Fedorak, P.M.; Pickard, M.A. Oxidation of phenols by chloroperoxidase (1985), Biotechnol. Lett., 7, 289-294.
[Fang 1986] Fang, G.H.; Kenigsberg, P.; Axley, M.J.; Nuell, M.; Hager, L.P. Cloning and sequencing of chloroperoxidase cDNA (1986), Nucleic Acids Res., 14, 8061-8071.
[Gonzalez-Vergara 1985] Gonzalez-Vergara, E.; Ales, D.C.; Goff, H.M. A simple, rapid, high yield isolation and purification procedure for chloroperoxidase isoenzymes (1985), Prep. Biochem., 15, 335-348.
[Conesa 2001] Conesa, A.; Van de Velde, F.; Van Rantwijk, F.; Sheldon, R.A.; Van den Hondel, C.A.M.J.J.; Punt, P.J. Expression of the Caldariomyces fumago chloroperoxidase in Aspergillus niger and characterization of the recombinant enzyme (2001), J. Biol. Chem., 276, 17635-17640.
[Torres 2005] Torres, E.; Aburto, J. Chloroperoxidase-catalyzed oxidation of 4,6-dimethyldibenzothiophene as dimer complexes: evidence for kinetic cooperativity (2005), Arch. Biochem. Biophys., 437, 224-232.
[Toti 2005] Toti, P.; Petri, A.; Gambicorti, T.; Osman, A.M.; Bauer, C. Kinetic and stability studies on the chloroperoxidase complexes in presence of tert-butyl hydroperoxide (2005), Biophys. Chem., 113, 105-113.
[Yi 2003] Yi, X.; Conesa, A.; Punt, P.J.; Hager, L.P. Examining the role of glutamic acid 183 in chloroperoxidase catalysis (2003), J. Biol. Chem., 278, 13855-13859.
[Petri 2004] Petri, A.; Gambicorti, T.; Salvadori, P. Covalent immobilization of chloroperoxidase on silica gel and properties of the immobilized biocatalyst (2004), J. Mol. Catal. B, 27, 103-106.
[Hofrichter 2006] Hofrichter, M.; Ullrich, R. Heme-thiolate haloperoxidases: versatile biocatalysts with biotechnological and environmental significance (2006), Appl. Microbiol. Biotechnol., 71, 276-288.
[Bayramoglu 2008] Bayramoglu, G.; Kiralp, S.; Yilmaz, M.; Toppare, L.; Arica, M.Y. Covalent immobilization of chloroperoxidase onto magnetic beads: Catalytic properties and stability (2008), Biochem. Eng. J., 38, 180-188.
[Manoj 2008] Manoj, K.M.; Hager, L.P. Chloroperoxidase, a janus enzyme (2008), Biochemistry, 47, 2997-3003.
[Longoria 2008] Longoria, A.; Tinoco, R.; Vazquez-Duhalt, R. Chloroperoxidase-mediated transformation of highly halogenated monoaromatic compounds (2008), Chemosphere, 72, 485-490.
[Aguila 2008] Aguila, S.; Vazquez-Duhalt, R.; Tinoco, R.; Rivera, M.; Pecchi, G.; Alderete, J.B. Stereoselective oxidation of R-(+)-limonene by chloroperoxidase from Caldariomyces fumago (2008), Green Chem., 10, 647-653.
[Perez 2009] Perez, D.; Van Rantwijk, F.; Sheldon, R. Cross-linked enzyme aggregates of chloroperoxidase: synthesis, optimization and characterization (2009), Adv. Synth. Catal., 351, 2133-2139.
[Longoria 2010] Longoria, A.M.; Hu, H.; Vazquez-Duhalt, R. Enzymatic synthesis of semiconductor polymers by chloroperoxidase of Caldariomyces fumago (2010), Appl. Biochem. Biotechnol., 162, 927-934.
[Aburto 2008] Aburto, J.; Correa-Basurto, J.; Torres, E. Atypical kinetic behavior of chloroperoxidase-mediated oxidative halogenation of polycyclic aromatic hydrocarbons (2008), Arch. Biochem. Biophys., 480, 33-40.
[Gruia 2008] Gruia, F.; Ionascu, D.; Kubo, M.; Ye, X.; Dawson, J.; Osborne, R.L.; Sligar, S.G.; Denisov, I.; Das, A.; Poulos, T.L.; Terner, J.; Champion, P.M. Low-frequency dynamics of Caldariomyces fumago chloroperoxidase probed by femtosecond coherence spectroscopy (2008), Biochemistry, 47, 5156-5167.
[Diaz-Diaz 2009] Diaz-Diaz, G.; Bianco-Lopez, M.; Lobo-Castanon, M.; Miranda-Ordieres, A.; Tunon-Blanco, P. Chloroperoxidase modified electrode for amperometric determination of 2,4,6-trichlorophenol (2009), Electroanalysis, 21, 1348-1353.
[Tzialla 2008] Tzialla, A.; Kalogeris, E.; Gournis, D.; Sanakis, Y.; Stamatis, H. Enhanced catalytic performance and stability of chloroperoxidase from Caldariomyces fumago in surfactant free ternary water-organic solvent systems (2008), J. Mol. Catal. B, 51, 24-35.
[Bayramoglu 2010] Bayramoglu, G.; Altintas, B.; Yilmaz, M.; Arica, M.Y. Immobilization of chloroperoxidase onto highly hydrophilic polyethylene chains via bio-conjugation: Catalytic properties and stabilities (2010), Bioresour. Technol., 102, 475-482.
[Jung 2010] Jung, D.; Streb, C.; Hartmann, M. Covalent anchoring of chloroperoxidase and glucose oxidase on the mesoporous molecular sieve SBA-15 (2010), Int. J. Mol. Sci., 11, 762-778.
[Ayala 2011] Ayala, M.; Batista, C.V.; Vazquez-Duhalt, R. Heme destruction, the main molecular event during the peroxide-mediated inactivation of chloroperoxidase from Caldariomyces fumago (2011), J. Biol. Inorg. Chem., 16, 63-68.
[Diaz-Diaz 2010] Diaz-Diaz, G.; Blanco-Lopez, M.; Lobo-Castanon, M.; Miranda-Ordieres, A.; Tunon-Blanco, P. Kinetic study of the oxidative dehalogenation of 2,4,6-trichlorophenol catalyzed by chloroperoxidase (2010), J. Mol. Catal. B, 66, 332-336.
[Andrew 2011] Andrew, D.; Hager, L.; Manoj, K.M. The intriguing enhancement of chloroperoxidase mediated one-electron oxidations by azide, a known active-site ligand (2011), Biochem. Biophys. Res. Commun., 415, 646-649.
[Popiel 2013] Popiel, S.; Nawala, J. Detoxification of sulfur mustard by enzyme-catalyzed oxidation using chloroperoxidase (2013), Enzyme Microb. Technol., 53, 295-301.
[Pesic 2012] Pesic, M.; Lopez, C.; Alvaro, G.; Lopez-Santin, J. A novel immobilized chloroperoxidase biocatalyst with improved stability for the oxidation of amino alcohols to amino aldehydes (2012), J. Mol. Catal. B, 84, 144-151.
[Zhang 2016] Zhang, R.; He, Q.; Huang, Y.; Wang, X. Spectroscopic and QM/MM investigations of chloroperoxidase catalyzed degradation of orange G (2016), Arch. Biochem. Biophys., 596, 1-9 .
[Liu 2014] Liu, L.; Zhang, J.; Tan, Y.; Jiang, Y.; Hu, M.; Li, S.; Zhai, Q. Rapid decolorization of anthraquinone and triphenylmethane dye using chloroperoxidase Catalytic mechanism, analysis of products and degradation route (2014), Chem. Eng. J., 244, 9-18 .
[Buchhaupt 2015] Buchhaupt, M.; Huettmann, S.; Sachs, C.C.; Bormann, S.; Hannappel, A.; Schrader, J. Caldariomyces fumago DSM1256 contains two chloroperoxidase genes, both encoding secreted and active enzymes (2015), J. Mol. Microbiol. Biotechnol., 25, 237-243 .
[Pesic 2014] Pesic, M.; Bozic, N.; Lopez, C.; Loncar, N.; Alvaro, G.; Vujcic, Z. Chemical modification of chloroperoxidase for enhanced stability and activity (2014), Process Biochem., 49, 1472-1479 .
[Masdeu 2016] Masdeu, G.; Perez-Trujillo, M.; Lopez-Santin, J.; Alvaro, G. Chloroperoxidase-catalyzed amino alcohol oxidation Substrate specificity and novel strategy for the synthesis of N-Cbz-3-aminopropanal (2016), Process Biochem., 51, 1204-1211 .
[Garcia-Embid 2018] Garcia-Embid, S.; Di Renzo, F.; De Matteis, L.; Spreti, N.; M. de la Fuente, J. Magnetic separation and high reusability of chloroperoxidase entrapped in multi polysaccharide micro-supports (2018), Appl. Catal. B, 560, 94-102 .
[Gao 2019] Gao, F.; Guo, Y.; Fan, X.; Hu, M.; Li, S.; Zhai, Q.; Jiang, Y.; Wang, X. Enhancing the catalytic performance of chloroperoxidase by co-immobilization with glucose oxidase on magnetic graphene oxide (2019), Biochem. Eng. J., 143, 101-109 .
[Zhu 2021] Zhu, X.; Fan, X.; Wang, Y.; Zhai, Q.; Hu, M.; Li, S.; Jiang, Y. Amino modified magnetic halloysite nanotube supporting chloroperoxidase immobilization enhanced stability, reusability, and efficient degradation of pesticide residue in wastewater (2021), Bioprocess Biosyst. Eng., 44, 483-493 .
[Wang 2019] Wang, K.; Huang, X.; Lin, K. Multiple catalytic roles of chloroperoxidase in the transformation of phenol products and pathways (2019), Ecotoxicol. Environ. Saf., 179, 96-103 .
[Chen 2018] Chen, Y.; Lin, K.; Chen, D.; Wang, K.; Zhou, W.; Wu, Y.; Huang, X. Formation of environmentally relevant polyhalogenated carbazoles from chloroperoxidase-catalyzed halogenation of carbazole (2018), Environ. Pollut., 232, 264-273 .
[Thiel 2018] Thiel, D.; Blume, F.; Jaeger, C.; Deska, J. Chloroperoxidase-Catalyzed Achmatowicz Rearrangements (2018), Eur. J. Org. Chem., 2018, 2717-2725 .
[He 2019] He, J.; Zhang, Y.; Yuan, Q.; Liang, H. Catalytic activity and application of immobilized chloroperoxidase by biometric magnetic nanoparticles (2019), Ind. Eng. Chem. Res., 58, 3555-3560 .
[Ghorbani Sangoli 2020] Ghorbani Sangoli, M.; Housaindokht, M.R.; Bozorgmehr, M.R. Effects of the deglycosylation on the structure and activity of chloroperoxidase molecular dynamics simulation approach (2020), J. Mol. Graph. Model., 97, 107570 .
[Ghorbani 2021] Ghorbani, S.; Housaindokht, M.; Bozorgmehr, M. Investigating the effect of 1-butyl-3-methylimidazolium bromide and 1-butyl-3-methylimidazolium methyl sulfate ionic liquids on structure and function of chloroproxidase by molecular dynamics simulation (2021), J. Mol. Liq., 332, 115850 .
[Chatfield 2018] Chatfield, D.C.; Morozov, A.N. Proximal pocket controls alkene oxidation selectivity of cytochrome P450 and chloroperoxidase toward small, nonpolar substrates (2018), J. Phys. Chem. B, 122, 7828-7838 .
[Undiano 2021] Undiano, E.; Roman, R.; Miranda-Molina, A.; Ayala, M. Halogenation of estrogens catalysed by a fungal chloroperoxidase (2021), Nat. Prod. Res., FEHLT, 0000 .